Receptor: CRABP2+RARB
Organism: Homo sapiens

Ligands in cell-cell communication lists:
ALDH1A1 (Aldehyde dehydrogenase 1A1): listed by OmniPath ligrecextra
ALDH1A2 (Retinal dehydrogenase 2): listed by OmniPath ligrecextra
ALDH1A3 (Retinaldehyde dehydrogenase 3): listed by OmniPath ligrecextra